Organism: Yersinia pestis bv. Antiqua (strain Antiqua)

Sub-pathway: malonyl-CoA from acetyl-CoA
Step 1 of 1: Acetyl-coenzyme A carboxylase carboxyl transferase subunit alpha, gene accA (YPA_0536), UniProt Q1CAL8, EC 2.1.3.15
  N(6)-carboxybiotinyl-L-lysyl-[protein] + acetyl-CoA = N(6)-biotinyl-L-lysyl-[protein] + malonyl-CoA [RHEA:54728]
  Location: Cytoplasm
  Evidence for the pathway: by sequence model
Step 1 of 1: Acetyl-coenzyme A carboxylase carboxyl transferase subunit beta, gene accD (YPA_2076), UniProt Q1C680, EC 2.1.3.15
  N(6)-carboxybiotinyl-L-lysyl-[protein] + acetyl-CoA = N(6)-biotinyl-L-lysyl-[protein] + malonyl-CoA [RHEA:54728]
  Cofactors: Zn(2+)
  Location: Cytoplasm
  Evidence for the pathway: by sequence model

Pathway: malonyl-CoA biosynthesis (lipid metabolism) in Yersinia pestis bv. Antiqua (strain Antiqua).
